(E)-4-Hydroxyphenylacetaldehyde-oxime (cpd02664) in ModelSEED biochemistry

formula C8H9NO2, charge 0, mass 151.0; SMILES O/N=C/Cc1ccc(O)cc1; InChIKey TVXJJNJGTDWFLD-RMKNXTFCSA-N

Synonyms: (1E)-(4-hydroxyphenyl)acetaldehyde oxime; (E)-(4-hydroxyphenyl)acetaldehyde oxime; (E)-4-hydroxyphenylacetaldoxime; (E)-p-hydroxyphenylacetaldehyde oxime; (E)-4-hydroxyphenylacetaldehyde oxime

KEGG C04350; MetaCyc CPD-2205; ChEBI 15666

Formed in:
- 2 NADPH + 2 O2 + 2 H+ + L-Tyrosine => 3 H2O + 2 NADP + CO2 + (E)-4-Hydroxyphenylacetaldehyde-oxime (rxn40414)
- 2 O2 + L-Tyrosine + 2 Reduced flavin <=> 3 H2O + CO2 + 2 H+ + (E)-4-Hydroxyphenylacetaldehyde-oxime + 2 Flavin (rxn41411, EC 1.14.14.36)
- H+ + N,N-Dihydroxy-L-tyrosine => H2O + CO2 + (E)-4-Hydroxyphenylacetaldehyde-oxime (rxn46615)
- 2 O2 + L-Tyrosine + 2 reduced [NADPH--hemoprotein reductase] <=> 3 H2O + CO2 + 2 H+ + (E)-4-Hydroxyphenylacetaldehyde-oxime + 2 oxidized [NADPH--hemoprotein reductase] (rxn50062)
Consumed in:
- NADPH + O2 + H+ + L-Cysteine + (E)-4-Hydroxyphenylacetaldehyde-oxime => 2 H2O + NADP + S-(Hydroxyphenylacetothiohydroximoyl)-L-cysteine (rxn40415)
- O2 + (E)-4-Hydroxyphenylacetaldehyde-oxime + Reduced flavin <=> 2 H2O + H+ + Flavin + (R)-4-hydroxymandelonitrile (rxn42701)
- O2 + (E)-4-Hydroxyphenylacetaldehyde-oxime + Reduced flavin <=> H2O + H+ + Flavin + 1-aci-nitro-2-(4-hydroxyphenyl)ethane (rxn44086)
- (E)-4-Hydroxyphenylacetaldehyde-oxime <=> (Z)-4-Hydroxyphenylacetaldehyde-oxime (rxn45684)
- O2 + (E)-4-Hydroxyphenylacetaldehyde-oxime + Reduced flavin <=> 2 H2O + H+ + (S)-4-Hydroxymandelonitrile + Flavin (rxn47268, EC 1.14.14.37)
- O2 + GSH + (E)-4-Hydroxyphenylacetaldehyde-oxime + Reduced flavin <=> 2 H2O + H+ + Flavin + (E)-1-(glutathion-S-yl)-N-hydroxy-2-(4-hydroxyphenyl)ethan-1-imine (rxn48530)
- O2 + (E)-4-Hydroxyphenylacetaldehyde-oxime + reduced [NADPH--hemoprotein reductase] <=> 2 H2O + H+ + (S)-4-Hydroxymandelonitrile + oxidized [NADPH--hemoprotein reductase] (rxn49206)